Target: mGlu4 receptor
Class: G protein-coupled receptor
Family: Metabotropic glutamate receptors
Genes: human GRM4; mouse Grm4; rat Grm4

Ligands:
1. Endogenous: L-glutamic acid (agonist; pEC50 4.7-5.5; human; PMID 10443583)
2. Endogenous: L-glutamic acid (agonist, full agonist; pKi 4.9-5.5; rat; PMID 9144638, 10187777, 1361913, 9357538)
3. Endogenous: L-serine-O-phosphate (agonist, non-selective; pEC50 5.9; human; PMID 9473604)
4. Endogenous: L-serine-O-phosphate (agonist, full agonist; pIC50 5.4-6.2; rat; PMID 8463825, 9144638, 8719808, 10187777, 8106006)
5. (R,S)-4-PPG (agonist, full agonist; pEC50 5.3; human; PMID 10336568, 10866390)
6. (S)-3,4-DCPG (agonist, full agonist; pEC50 5.1; human; PMID 11166323)
7. ACPT-I (agonist, full agonist; pEC50 5.1; rat; PMID 9301676)
8. FP0429 (agonist, full agonist; pEC50 7.3-7.4; human; PMID 17167031)
9. L-AP4 (agonist, non-selective; pEC50 6.5; human; PMID 9473604)
10. L-AP4 (agonist, full agonist; pIC50 6.0-6.4; rat; PMID 8463825, 9144638, 8719808, 10187777)
11. L-CCG-I (agonist, full agonist; pIC50 4.3-5.0; rat; PMID 1330184)
12. LSP1-2111 (agonist; pEC50 5.7; rat; PMID 19525404)
13. LSP4-2022 (agonist, selective; pEC50 7.0; human; PMID 22223752)
14. [3H]AP4 (agonist, full agonist; pKd 6.3; rat; PMID 10187777)
15. ADX88178 (allosteric modulator, positive; pEC50 8.5; human; PMID 22787118)
16. ADX88178 (allosteric modulator, positive; pKi 7.4; human; PMID 22787118)
17. ADX88178 (allosteric modulator, positive; pEC50 8.0; rat; PMID 22787118)
18. Lu AF21934 (allosteric modulator, positive; pEC50 6.3; human; PMID 22491024)
19. MPEP (allosteric modulator, positive, non-selective; pEC50 6.3-6.6; human; obtained in the presence of L-AP4; PMID 12684257)
20. PHCCC (allosteric modulator, positive, non-selective; pEC50 4.5; human; obtained in the presence of L-AP4; PMID 14573382)
21. SIB-1893 (allosteric modulator, positive, non-selective; pEC50 6.3-6.8; human; obtained in the presence of L-AP4; PMID 12684257)
22. VU0001171 (allosteric modulator, positive; pEC50 6.2; human; PMID 19097893)
23. VU0080241 (allosteric modulator, positive; pEC50 5.3; human; PMID 18793851)
24. VU0092145 (allosteric modulator, positive; pEC50 5.5-5.7; human; PMID 19097893)
25. VU0155041 (allosteric modulator, positive, selective; pEC50 6.1; human; PMID 18664603)
26. VU0359516 (allosteric modulator, positive; pEC50 6.4; human; PMID 20582156)
27. VU0361737 (allosteric modulator, positive, selective; pEC50 6.6; human; PMID 19469556)
28. VU0364770 (allosteric modulator, positive; pEC50 6.5; rat; PMID 22088953)
29. VU0364770 (allosteric modulator, positive; pEC50 6.0; human; PMID 22088953)
30. VU0400195 (allosteric modulator, positive; pEC50 6.4; rat; PMID 21966889)
31. VU0400195 (allosteric modulator, positive; pEC50 6.5; human; PMID 21966889)
32. VU2957 (allosteric modulator, positive, selective; pEC50 7.2; human; PMID 30891122)
33. compound 1 [PMID: 22465637] (allosteric modulator, positive; pEC50 6.7; human; PMID 22465637)
34. compound 11 [PMID: 20638279] (allosteric modulator, positive; pEC50 6.0; human; PMID 20638279)
35. compound 22a [PMID: 21688779] (allosteric modulator, positive; pEC50 8.1; human; PMID 21688779)
36. compound 7 [PMID: 20638279] (allosteric modulator, positive; pEC50 6.0; human; PMID 20638279)
37. foliglurax (allosteric modulator, positive; pEC50 7.1; human)
38. CPPG (antagonist; pKi 4.6; rat; PMID 10187777)
39. LY341495 (antagonist; pIC50 4.7; human; PMID 8532170)
40. MAP4 (antagonist, non-selective; pKi 4.6; rat; PMID 10187777)
41. MPPG (antagonist; pKi 4.2; rat; PMID 10187777)